Participants:
- andilesin A: CHEBI:177859; formula C25H32O6, charge 0; SMILES CC1(C)OC(=O)C=CC2(C)C1CCC13CC4(C)C(=O)C(C)(CC21)C31COC(=O)C1C4O
- acetyl-CoA [acetyl-CoA(4−)]: CHEBI:57288; formula C23H34N7O17P3S, charge -4; SMILES CC(=O)SCCNC(=O)CCNC(=O)[C@H](O)C(C)(C)COP(=O)([O-])OP(=O)([O-])OC[C@H]1O[C@@H](n2cnc3c(N)ncnc32)[C@H](O)[C@@H]1OP(=O)([O-])[O-]
- O-acetylandilesin A: CHEBI:232445; formula C27H34O7, charge 0; SMILES CC(=O)O[C@@H]1[C@@H]2C(=O)OC[C@@]23[C@]24CC[C@H]5C(C)(C)OC(=O)C=C[C@]5(C)[C@@H]2C[C@@]3(C)C(=O)[C@@]1(C)C4
- CoA [coenzyme A(4−)]: CHEBI:57287; formula C21H32N7O16P3S, charge -4; SMILES CC(C)(COP(=O)([O-])OP(=O)([O-])OC[C@H]1O[C@@H](n2cnc3c(N)ncnc32)[C@H](O)[C@@H]1OP(=O)([O-])[O-])[C@@H](O)C(=O)NCCC(=O)NCCS
Reaction SMILES (left to right): [H]C12CCC34CC5(C)C(=O)C(C)(CC3([H])C1(C)/C=C\C(=O)OC2(C)C)C41COC(=O)C1C5O.CC(=O)SCCNC(=O)CCNC(=O)[C@H](O)C(C)(C)COP(=O)([O-])OP(=O)([O-])OC[C@H]1O[C@@H](N2C=NC3=C2N=CN=C3N)[C@H](O)[C@@H]1OP(=O)([O-])[O-]>>[H][C@@]12C[C@@]3(C)C(=O)[C@@]4(C)C[C@]1(CC[C@@]1([H])C(C)(C)OC(=O)/C=C\[C@]21C)[C@@]31COC(=O)[C@H]1[C@H]4OC(C)=O.CC(C)(COP(=O)([O-])OP(=O)([O-])OC[C@H]1O[C@@H](N2C=NC3=C2N=CN=C3N)[C@H](O)[C@@H]1OP(=O)([O-])[O-])[C@@H](O)C(=O)NCCC(=O)NCCS
Status: approved, chemically balanced.

Literature: PMID:25216349

These participants make up RHEA:82647: andilesin A + acetyl-CoA = O-acetylandilesin A + CoA
Cross-references: MetaCyc RXN-16090
